Pathway figure: Cholesterol and Its Derivatives: Multifaceted Players in Breast Cancer Progression
Paper: Cholesterol and Its Derivatives: Multifaceted Players in Breast Cancer Progression. Giorgia Centonze, et al. Front Oncol. 2022;12:906670. PMC9204587, F1
Text mining of the figure suggests these Homo sapiens genes: SCAP, HMGCR, FDPS, ABCA1

Caption: Cholesterol homeostasis main processes. (1) SREBP processing at the ER membrane and Golgi apparatus; in high cholesterol condition, SREBP is retained at the ER membrane by INSIG and SCAP, which sense oxysterols and sterols, respectively. At low cholesterol condition, SREBP can be transported to the Golgi apparatus and cleaved by S1P and S2P proteases. Cleaved SREBP can enter the nucleus and trigger the transcription of crucial MVA pathway genes. (2) Main steps of cholesterol synthesis through the MVA pathway, of which HMGCR represents the rate-limiting enzyme. (3) LDL-cholesterol intake via LDL-receptor mediated endocytosis. (4) Cholesterol efflux by ABCA1 transporter, which employs ATP molecules to deliver cholesterol and lipids on apoA-I, triggering the assembly of nascent HDL. (5) ACAT enzyme mediated cholesterol esterification to fatty acids tightly packaged and stored in the core of intracellular lipid droplets, which represent a ready storage of lipids that can be used without investing energy in biosynthesis. (6) Cholesterol conversion in its main derivatives, some of which may play a role in BC pathology and progression. The main cholesterol homeostasis inhibitors and their targets are underlined in blue, while drugs and substances used in clinical trials (see ) are shown in green. Created with BioRender.com.
